Organism: Saccharomyces cerevisiae S288C
Source: YeastPathways SGD 22.5

Reactions in order:
1. ATP + 5-phospho-α-D-ribose 1-diphosphate <=> 1-(5-phospho-β-D-ribosyl)-ATP + diphosphate (EC 2.4.2.17)
   enzyme: ATP phosphoribosyltransferase, encoded by HIS1 (YER055C)
2. 1-(5-phospho-β-D-ribosyl)-ATP + H2O => 1-(5-phospho-β-D-ribosyl)-AMP + diphosphate + H+ (EC 3.6.1.31)
   enzyme: phosphoribosyl-ATP pyrophosphatase, encoded by HIS4 (YCL030C)
3. 1-(5-phospho-β-D-ribosyl)-AMP + H2O => 1-(5-phospho-β-D-ribosyl)-5-[(5-phosphoribosylamino)methylideneamino]imidazole-4-carboxamide (EC 3.5.4.19)
   enzyme: phosphoribosyl-AMP cyclohydrolase, encoded by HIS4 (YCL030C)
4. 1-(5-phospho-β-D-ribosyl)-5-[(5-phosphoribosylamino)methylideneamino]imidazole-4-carboxamide => phosphoribulosylformimino-AICAR-phosphate (EC 5.3.1.16)
   enzyme: phosphoribosyl-5-amino-1-phosphoribosyl-4-imidazolecarboxiamide, encoded by HIS6 (YIL020C)
5. phosphoribulosylformimino-AICAR-phosphate + L-glutamine => H+ + L-glutamate + D-erythro-imidazole-glycerol-phosphate + 5-amino-1-(5-phospho-D-ribosyl)imidazole-4-carboxamide (EC 4.3.2.10)
   enzyme: imidazoleglycerol-phosphate synthase, encoded by HIS7 (YBR248C)
6. D-erythro-imidazole-glycerol-phosphate => imidazole acetol-phosphate + H2O (EC 4.2.1.19)
   enzyme: imidazole glycerol-phosphate dehydratase, encoded by HIS3 (YOR202W)
7. imidazole acetol-phosphate + L-glutamate <=> L-histidinol phosphate + 2-oxoglutarate (EC 2.6.1.9)
   enzyme: histidinol-phosphate aminotransferase, encoded by HIS5 (YIL116W)
8. L-histidinol phosphate + H2O => histidinol + phosphate (EC 3.1.3.15)
   enzyme: histidinolphosphatase, encoded by HIS2 (YFR025C)
9. histidinol + NAD+ <=> histidinal + NADH + H+ (EC 1.1.1.23)
   enzyme: histidinol dehydrogenase, encoded by HIS4 (YCL030C)
10. histidinal + NAD+ + H2O => 2 H+ + L-histidine + NADH (EC 1.1.1.23)
   enzyme: histidinol dehydrogenase, encoded by HIS4 (YCL030C)

Genes (7): HIS1, HIS4, HIS6, HIS7, HIS3, HIS5, HIS2

The pathway described above is: L-histidine biosynthesis

Identifier: HISTSYN-PWY
Pathway class: L-histidine Biosynthesis
Part of: superpathway of histidine, purine, and pyrimidine biosynthesis
References: PMID 9822821, 8852895, 15744050
